Ptprk (MGI:MGI:103310)
GO-CAM causal activity model. Organism: Mus musculus.

Annotated activities:
- Ptprk acts causally upstream of or within protein dephosphorylation [PMID 8474452]
- Ptprk has protein tyrosine phosphatase activity [PMID 8474452]
Other statements:
- Ptprk (located in axon) [PMID 18308476]
- Ptprk (located in dendrite) [PMID 18308476]
- Ptprk (located in neuronal cell body) [PMID 18308476]
- Ptprk (located in photoreceptor outer segment) [PMID 18308476]